Organism: Yersinia pestis bv. Antiqua (strain Nepal516)

Sub-pathway: D-ribulose 5-phosphate from D-glucose 6-phosphate (oxidative stage)
Step 2 of 3: 6-phosphogluconolactonase, gene pgl (YPN_2852), UniProt Q1CFQ1, EC 3.1.1.31
  6-phospho-D-glucono-1,5-lactone + H2O = 6-phospho-D-gluconate + H(+) [RHEA:12556]
  Function: Catalyzes the hydrolysis of 6-phosphogluconolactone to 6-phosphogluconate.
  Evidence for the pathway: by sequence model

Pathway: pentose phosphate pathway (carbohydrate degradation) in Yersinia pestis bv. Antiqua (strain Nepal516).
